Pathway: menaquinone biosynthesis
Organism: Bacillus cereus (strain ATCC 14579 / DSM 31 / CCUG 7414 / JCM 2152 / NBRC 15305 / NCIMB 9373 / NCTC 2599 / NRRL B-3711)

Class: Quinol/quinone metabolism

Member: 2-succinyl-5-enolpyruvyl-6-hydroxy-3-cyclohexene-1-carboxylate synthase, gene menD (BC_4855), UniProt Q816H7, EC 2.2.1.9
  isochorismate + 2-oxoglutarate + H(+) = 5-enolpyruvoyl-6-hydroxy-2-succinyl-cyclohex-3-ene-1-carboxylate + CO2 [RHEA:25593]
  Cofactors: Mg(2+), Mn(2+), thiamine diphosphate
  Evidence for the pathway: by sequence model
Member: 2-succinylbenzoate--CoA ligase, gene menE (BC_4851), UniProt Q816I1, EC 6.2.1.26
  2-succinylbenzoate + ATP + CoA = 2-succinylbenzoyl-CoA + AMP + diphosphate [RHEA:17009]
  Evidence for the pathway: by sequence model

Sub-pathway: menaquinol from 1,4-dihydroxy-2-naphthoate
Step 2 of 2: Demethylmenaquinone methyltransferase, gene menG (BC_1513), UniProt Q81FQ6, EC 2.1.1.163
  a 2-demethylmenaquinol + S-adenosyl-L-methionine = a menaquinol + S-adenosyl-L-homocysteine + H(+) [RHEA:42640]
  Function: Methyltransferase required for the conversion of demethylmenaquinol (DMKH2) to menaquinol (MKH2).
  Evidence for the pathway: by sequence model
